picroside II
Mus musculus, Comparative Toxicogenomics Database, MeSH C416837

Interactions in context:
- acadesine inhibits the reaction [picroside II inhibits the reaction [1-Naphthylisothiocyanate results in decreased expression of ABCB11 mRNA]] (PMID 32976922)
- acadesine inhibits the reaction [picroside II inhibits the reaction [1-Naphthylisothiocyanate results in decreased expression of ABCB11 protein]] (PMID 32976922)
- picroside II inhibits the reaction [1-Naphthylisothiocyanate results in decreased expression of ABCB11 mRNA] (PMID 32976922)
- picroside II inhibits the reaction [1-Naphthylisothiocyanate results in decreased expression of ABCB11 protein] (PMID 32976922)
- acadesine promotes the reaction [picroside II promotes the reaction [1-Naphthylisothiocyanate results in decreased expression of CYP8B1 mRNA]] (PMID 32976922)
- acadesine promotes the reaction [picroside II promotes the reaction [1-Naphthylisothiocyanate results in decreased expression of CYP8B1 protein]] (PMID 32976922)
- picroside II promotes the reaction [1-Naphthylisothiocyanate results in decreased expression of CYP8B1 mRNA] (PMID 32976922)
- picroside II promotes the reaction [1-Naphthylisothiocyanate results in decreased expression of CYP8B1 protein] (PMID 32976922)
- picroside II inhibits the reaction [1-Naphthylisothiocyanate results in increased expression of GPT protein] (PMID 32976922)
- picroside II inhibits the reaction [1-Naphthylisothiocyanate results in increased phosphorylation of MAPK1 protein] (PMID 32976922)
- U 0126 promotes the reaction [picroside II inhibits the reaction [1-Naphthylisothiocyanate results in increased phosphorylation of MAPK1 protein]] (PMID 32976922)
- picroside II inhibits the reaction [1-Naphthylisothiocyanate results in increased phosphorylation of MAPK3 protein] (PMID 32976922)
- U 0126 promotes the reaction [picroside II inhibits the reaction [1-Naphthylisothiocyanate results in increased phosphorylation of MAPK3 protein]] (PMID 32976922)
- acadesine inhibits the reaction [picroside II inhibits the reaction [1-Naphthylisothiocyanate results in decreased expression of NR1H4 mRNA]] (PMID 32976922)
- acadesine inhibits the reaction [picroside II inhibits the reaction [1-Naphthylisothiocyanate results in decreased expression of NR1H4 protein]] (PMID 32976922)
- picroside II inhibits the reaction [1-Naphthylisothiocyanate results in decreased expression of NR1H4 mRNA] (PMID 32976922)
- picroside II inhibits the reaction [1-Naphthylisothiocyanate results in decreased expression of NR1H4 protein] (PMID 32976922)
- picroside II inhibits the reaction [1-Naphthylisothiocyanate results in decreased expression of SLC10A1 mRNA] (PMID 32976922)
- picroside II inhibits the reaction [1-Naphthylisothiocyanate results in increased phosphorylation of STK11 protein] (PMID 32976922)
- U 0126 promotes the reaction [picroside II inhibits the reaction [1-Naphthylisothiocyanate results in increased phosphorylation of STK11 protein]] (PMID 32976922)
- picroside II inhibits the reaction [1-Naphthylisothiocyanate results in decreased expression of UGT1A1 mRNA] (PMID 32976922)
- picroside II inhibits the reaction [1-Naphthylisothiocyanate results in decreased expression of UGT1A1 protein] (PMID 32976922)

Effects on cell and tissue processes:
- picroside II inhibits the reaction [1-Naphthylisothiocyanate results in decreased cellular metabolic process], in Hepatocytes, Cells, Cultured (PMID 32976922)
